isoangustone A
Mus musculus, Comparative Toxicogenomics Database, MeSH C551631

Isoangustone A results in decreased expression of protein:
- Ccnd1, Cdk4 (PMID 21429724)

Interactions in context:
- isoangustone A results in decreased expression of and results in decreased activity of CDK2 protein (PMID 21429724)
